RPS27A (ribosomal protein S27a)
Signalling relations curated in SPIKE. Organism: Homo sapiens.

Member of: 40S ribosomal complex (complex); Ribosomal proteins (family)
Upstream: ATM regulates (effect not stated) RPS27A by phosphorylation
Interacts with: TAB2 [PMID 14743216]; H2AX [PMID 18001824]; SENP6 [PMID 16499958]; UCHL1 (Y2H) [PMID 17145710]; UCHL3 (Y2H) [PMID 17145710]; USP7 (Y2H) [PMID 17145710]; RABGEF1 [PMID 15143060]; RBM10 (IP) [PMID 16713569]; HSPA8 (Y2H) [PMID 16169070, 17145710]; GGA3 (Y2H) [PMID 15039775, 17145710]; CDKN1A [PMID 17662948]; ORC1 (Y2H) [PMID 17145710]; TNFRSF1A [PMID 14743216]; TNFRSF1B [PMID 14743216]; TRAF1 [PMID 14743216]; TRAF2 [PMID 14743216]; TRAF6 [PMID 14743216]; TERF2IP [PMID 16499958]; TSG101 (Y2H) [PMID 17145710]; CCDC50 (Y2H) [PMID 18029035]; CFTR (Y2H) [PMID 17145710]; MAP3K1 [PMID 14743216]; EGFR (Y2H) [PMID 17145710]; NFKB2 [PMID 14743216]; NEDD4 [PMID 17719543]
Interacts with: DAZAP2 (IP) [PMID 16189514, 16713569]; ZNF512B (Y2H) [PMID 15231748]; SQSTM1 [PMID 19427028]; RNF11 (IP) [PMID 14755250, 15231748, 16189514]; BAG6 (IP) [PMID 16713569]; MCM7 (IP) [PMID 17310990]; DLGAP4 (Y2H) [PMID 16169070, 17145710]; NBR1 [PMID 19250911]; KANSL3 (Y2H) [PMID 16169070]; MPRIP [PMID 14743216]; SFPQ (Y2H) [PMID 16169070, 17145710]; SLC25A15 [PMID 11931757]; DAG1 [PMID 17719543]; CDC6 (Y2H) [PMID 10995389, 17145710]; SMAD2 (Y2H) [PMID 15231748]; IKBKG [PMID 14743216]; GGA1 (Y2H) [PMID 17145710]; FBXL20 (IP) [PMID 17803915]; RNF168 (Y2H) [PMID 17145710]; DUSP1 (Y2H) [PMID 16286470, 17145710]; MAP3K3 [PMID 14743216]; PRIM1 [PMID 14743216]; NFKBIB [PMID 14743216]; RNF39 (IP) [PMID 17719541]